# ZEB2-KDM1A complex

Organism: Homo sapiens
Source: CORUM
Cell line: T-ALL cell lines
Purification: pull down
Reference: PMID 28069602

Targeting the ZEB2 protein complex through direct disruption of the ZEB2-KDM1A interaction or pharmacological inhibition of the KDM1A demethylase activity itself could serve as a novel therapeutic strategy for this aggressive subtype of human leukemia and possibly other ZEB2-driven malignancies.

Subunits (2):
- KDM1A (lysine demethylase 1A): Lysine-specific histone demethylase 1A
- ZEB2 (zinc finger E-box binding homeobox 2): Zinc finger E-box-binding homeobox 2

Disease: OMIM:613065 Leukemia, acute lymphoblastic; ALL
